Enzyme: formate---phosphoribosylaminoimidazolecarboxamide ligase
EC 6.3.4.23
Class: Ligases > Forming carbon-nitrogen bonds > Other carbon-nitrogen ligases
Systematic name: formate:5-amino-1-(5-phospho-D-ribosyl)imidazole-4-carboxamide ligase (ADP-forming)
Also called: 5-formaminoimidazole-4-carboxamide ribonucleotide synthetase; 5-formaminoimidazole-4-carboxamide-1-beta-D-ribofuranosyl 5'-monophosphate synthetase; purP (gene name)

Reaction:
  ATP + formate + 5-amino-1-(5-phospho-D-ribosyl)imidazole-4-carboxamide = ADP + phosphate + 5-formamido-1-(5-phospho-D-ribosyl)imidazole-4-carboxamide

Reactions in KEGG:
  Formate + ATP + 1-(5'-Phosphoribosyl)-5-amino-4-imidazolecarboxamide <=> ADP + Orthophosphate + 1-(5'-Phosphoribosyl)-5-formamido-4-imidazolecarboxamide (R06975)

Substrates:
  ATP; formate; 5-amino-1-(5-phospho-D-ribosyl)imidazole-4-carboxamide

Products:
  ADP; phosphate; 5-formamido-1-(5-phospho-D-ribosyl)imidazole-4-carboxamide

Pathways:
  Purine metabolism (map00230)
  Metabolic pathways (map01100)
  Biosynthesis of secondary metabolites (map01110)

Comment:
  This archaeal enzyme, characterized from the methanogen Methanocaldococcus jannaschii, catalyses a step in the synthesis of purine nucleotides. It differs from the orthologous bacterial/eukaryotic enzymes, which utilize 10-formyltetrahydrofolate rather than formate and ATP. cf. EC 2.1.2.3, phosphoribosylaminoimidazolecarboxamide formyltransferase.

Orthologs:
  5-formaminoimidazole-4-carboxamide-1-(beta)-D-ribofuranosyl 5'-monophosphate synthetase (purP, K06863)

History:
  EC 6.3.4.23 created 2013

References:
  Ownby K et al. A Methanocaldococcus jannaschii archaeal signature gene encodes for a 5-formaminoimidazole-4-carboxamide-1-beta-D-ribofuranosyl 5'-monophosphate synthetase. A new enzyme in purine biosynthesis. J Biol Chem 280:10881-7 (2005) PMID:15623504
  Zhang Y et al. Crystal structure and function of 5-formaminoimidazole-4-carboxamide ribonucleotide synthetase from Methanocaldococcus jannaschii. Biochemistry 47:205-17 (2008) PMID:18069798
